# Type 2 acyl-CoA diacylglycerol acyltransferase {ECO:0000313|EMBL:ABI83668.1} (Diacylglycerol O-acyltransferase 2, A7YJ37), Ricinus communis

Lipid metabolism enzyme curated in SwissLipids (SLP:000001918). Curated reactions: 1.

- 1 12-hydroxy-(9Z)-octadecenoyl-CoA + 1 1,2-di-(12R-hydroxy-9Z-octadecenoyl)-sn-glycerol => 1 1,2,3-tri-(12R-hydroxy-9Z-octadecenoyl)-glycerol + 1 CoA [RHEA:56537]